Pathway figure: Typical PDA cell is depicted showing schematics of representative metabolic pathways that are altered in the disease in response to oncogenic Kras
Paper: The complex landscape of pancreatic cancer metabolism. Cristovão Marques Sousa, et al. Carcinogenesis. 2014 Jul;35(7):1441-1450. PMC4076815, Fig. 1
Automatic matches of the figure's words to Homo sapiens gene names (unchecked): HK1, HK2, RPE, RPIA, GFPT1, GLS, ME1, MDH1, GOT1, GOT2

Caption: A typical PDA cell is depicted showing schematics of representative metabolic pathways that are altered in the disease in response to oncogenic Kras. Enzymes whose expression is increased by Kras are indicated with an asterisk. Increased glucose uptake fuels glycolysis (leading to increased lactate production), anabolic pathways such as the non-oxidative arm of the PPP (producing ribose for nucleotide biosynthesis) and the HBP (producing precursors for glycosylation). Glutamine is a key metabolite that is utilized to fuel the TCA cycle and maintains redox homeostasis in PDA through a novel pathway (shown in orange) that leads to NADPH production. PDA are efficient metabolic scavengers and use autophagy (intracellular) and macropinocytosis (extracellular) to provide metabolic substrates through cargo degradation via the lysosome. Lipids are also taken up extracellularly to provide fatty acids. HK1/2, hexokinase 1 and 2; PFK1, phosphofructokinase 1; ME1, malic enzyme; GOT1/GOT2, aspartate aminotransferase 1 and 2; MDH1, malate dehydrogenase; GLS, glutaminase; GFPT1, glutamine fructose-6-phosphate amidotransferase; RPIA, ribose 5-phosphate isomerase A; RPE, ribulose-5-phosphate-3-epimerase; Asp, aspartate; OAA, oxaloacetate; G6P, glucose 6-phosphate; Ru5P, ribulose 5-phosphate; R5P, ribose 5-phosphate; X5P, xylulose 5-phosphate. LDH, lactate dehydrogenase; αKG, alpha keto-glutarate; GlcN6P, glucosamine-6-phosphate; UPD-GlcNAc, uridine diphosphate N-acetylglucosamine; MCT, onocarboxylate transporter; GLUT, glucose transporter.
